Terephthalate (cpd03778) in ModelSEED biochemistry

formula C8H4O4, charge -2, mass 164.0; SMILES O=C([O-])c1ccc(C(=O)[O-])cc1; InChIKey KKEYFWRCBNTPAC-UHFFFAOYSA-L

Synonyms: 1,4-Benzenedicarboxylic acid; 1,4-benzenedicarboxylate; 1,4-benzenedicarboxylic acid, ion(2-); 1,4-bezenedicarboxylic acid; 1,4-dicarboxybenzene; Terephthalic acid; benzene-1,4-dicarboxylate; p-phthalic acid

KEGG C06337; MetaCyc TEREPHTHALATE; ChEBI 30043

Formed in:
- H2O + NAD + 4-carboxybenzaldehyde => NADH + 2 H+ + Terephthalate (rxn19342, EC 1.2.1.-)
- Terephthalate [inside] <=> Terephthalate [outside] (rxn32096)
- H2O + 4-[(2-hydroxyethoxy)carbonyl]benzoate => H+ + 1,2-Ethanediol + Terephthalate (rxn41608, EC 3.1.1.102)
Consumed in:
- NADH + O2 + H+ + Terephthalate => NAD + Terephthalate-1,2-cis-dihydrodiol (rxn03490, EC 1.14.12.15)
- H2O + Terephthalate => Benzoate + H2CO3 (rxn07626)